acyl-lipid (9+3)-(E)-desaturase
Rhea reaction RHEA:38047

Enzyme classification: EC 1.14.19.34, acyl-lipid (9+3)-(E)-desaturase
Equation: a (9Z)-octadecenoyl-containing glycerolipid + 2 Fe(II)-[cytochrome b5] + O2 + 2 H(+) = a (9Z,12E)-octadecadienoyl-containing glycerolipid + 2 Fe(III)-[cytochrome b5] + 2 H2O
Participants:
- a (9Z)-octadecenoyl-containing glycerolipid [oleoyl-containing glycerolipid]: CHEBI:88240; formula C18H33OR, charge 0; SMILES *C(=O)CCCCCCC/C=C\CCCCCCCC
- O2 [dioxygen]: CHEBI:15379; formula O2, charge 0; SMILES O=O
- 2 x Fe(II)-[cytochrome b5]: GENERIC:10438; reactive part Fe(2+) (CHEBI:29033)
- 2 x H(+) [hydron]: CHEBI:15378; formula H, charge 1; SMILES [H+]
- a (9Z,12E)-octadecadienoyl-containing glycerolipid [(9Z,12E)-octadecadienoyl-containing glycerolipid]: CHEBI:88241; formula C18H31OR, charge 0; SMILES *C(=O)CCCCCCC/C=C\C/C=C/CCCCC
- 2 x Fe(III)-[cytochrome b5]: GENERIC:10439; reactive part Fe(3+) (CHEBI:29034)
- 2 x H2O [water]: CHEBI:15377; formula H2O, charge 0; SMILES O
Reaction SMILES (left to right): *C(=O)CCCCCCC/C=C\CCCCCCCC.[Fe+2].[Fe+2].O=O.[H+].[H+]>>*C(=O)CCCCCCC/C=C\C/C=C/CCCCC.[Fe+3].[Fe+3].[H]O[H].[H]O[H]
Status: approved, chemically balanced.
Cross-references: MetaCyc RXN-8392

Enzymes curated in Swiss-Prot (2 proteins, 2 organisms):
- Dimorphotheca sinuata (African daisy): Acyl-lipid (9+3)-(E)-desaturase (Q6RS95; experimental; PMID:14718523)
- Vernicia fordii (Tung oil tree) (Aleurites fordii): Bifunctional desaturase/conjugase FADX (Q8GZC2; experimental; PMID:12481086)

Literature: PMID:12481086, PMID:14718523
